Curated chemical-gene interactions, Comparative Toxicogenomics Database
Organism: Homo sapiens

The compound results in increased expression of protein:
- NFE2L2, NR1I2 (PMID 39842856)

The compound results in increased activity of protein:
- RARA, RXRA (PMID 37642336)

Effects on cell and tissue processes:
- [alpha-naphthoflavone affects polyamine metabolic process] which results in decreased metabolism of the compound, in Microsomes, Liver (PMID 38346634)
- [Ketoconazole affects polyamine metabolic process] which results in decreased metabolism of the compound, in Microsomes, Liver (PMID 38346634)
- [Quinidine affects polyamine metabolic process] which results in decreased metabolism of the compound, in Microsomes, Liver (PMID 38346634)
- the compound results in increased positive regulation of blood-brain barrier permeability, in Brain, Microvessels, Endothelial Cells, Cell Line (PMID 38185590)
- [alpha-naphthoflavone affects quinone metabolic process] which results in decreased metabolism of the compound, in Microsomes, Liver (PMID 38346634)
- [Ketoconazole affects quinone metabolic process] which results in decreased metabolism of the compound, in Microsomes, Liver (PMID 38346634)
- [Quinidine affects quinone metabolic process] which results in decreased metabolism of the compound, in Microsomes, Liver (PMID 38346634)

Compound: N-(1,3-dimethylbutyl)-N'-phenyl-p-phenylenediamine quinone (MeSH C000729973)
